# ATRX (ATRX chromatin remodeler)

Organism: Homo sapiens
Source: OmniPath curated transcription factor targets

Targets, with the resources that list them (1):
- HBA1 (hemoglobin subunit alpha 1): CollecTRI, ExTRI, TRRUST; PMID 7697714
